Automatic matches of the figure's words to Homo sapiens gene names (unchecked): CASP3, H2AX, ATM, ENDOG
Automatic matches of the figure's words to Mus musculus gene names (unchecked): Casp3, H2ax, Atm, Endog

Caption: Schematic illustration of the proposed mechanism of radiation-induced tumor repopulation in NSCLC. Radiation-induced DNA double-strand breaks (DSBs) activate the DNA damage response (DDR) and caspase-3. Activated caspase-3 regulates the EndoG nuclear translocation and thus participates in the DDR by regulating ATM/p53 signaling, which activates the Cox-2/PGE2 axis in dying NSCLC cells, consequently enhancing the proliferation of living tumor cells.
Paper: Caspase-3 knockout attenuates radiation-induced tumor repopulation via impairing the ATM/p53/Cox-2/PGE2 pathway in non-small cell lung cancer. Minghui Zhao, et al. Aging (Albany NY). 2020 Nov 15;12(21):21758-21776. PMC7695367, F7
Pathway figure: The proposed mechanism of radiation-induced tumor repopulation in NSCLC
